Piperidione
KEGG compound C17730
Also called: 3,3-Diethyl-2,4-dioxopiperidine

## Properties
Formula: C9H15NO2
Exact mass: 169.1103
Mol weight: 169.2209

## Cross-references
CAS: 77-03-2
PubChem: 96024060
ChEBI: 81302
NIKKAJI: J4.192K
